Automatic matches of the figure's words to Homo sapiens gene names (unchecked): FGFR3, CBL, TSG101

Caption: Endocytosis of FGFs/FGFRs. Once activated by ligand-binding, FGFRs can be internalized via clathrin-mediated endocytosis (CME) and clathrin-independent endocytosis (CIE). While FGFR1, 2 and 4 are mainly internalized via CME, FGFR3 seems to be internalized partly by CME and partly by CIE mechanisms. Once internalized, the ligand-receptor complexes are localized to early/sorting endosomes from which they can be sorted to recycling either directly or via the endocytic recycling compartment or to degradation in lysosomes via multivesicular bodies (MVB) and late endosomes. FGFRs destined for degradation in lysosomes are tagged by the attachment of ubiquitin (Ub). Ubiquitination of FGFRs seems to be dependent on the E3 ubiquitin ligase CBL. Ubiquitinated receptors are then recognized by the ESCRT complexes (ESCRT-0-III) and sorted into intraluminal vesicles originating at the endosomal membrane. Ub is removed before internalization. At least two components of the ESCRT machinery have proven important for FGFR sorting into the degradative pathway, namely HRS of ESCRT-0 and TSG101 of ESCRT-I. The decision to degrade or not, depends on the receptor type as well as the bound ligand. FGFR4 seems to be mainly recycled while FGFR1, 2 and 3 are sorted more efficiently to lysosomal degradation. FGFR2b bound to FGF7 is sorted for degradation while FGFR2b bound to FGF10 is recycled. In both cases the decision to degrade or not, seems to depend on the levels of receptor ubiquitination. The recycling of FGFR4 might also occur via TGN (trans Golgi network). Moreover, both FGFs and FGFRs can translocate to the nucleus. Created with BioRender.com, accessed on 1 May 2021.
Paper: Negative Regulation of FGFR (Fibroblast Growth Factor Receptor) Signaling. Patrycja Szybowska, et al. Cells. 2021 Jun;10(6):1342. PMC8226934, F2
Pathway figure: Negative Regulation of FGFR (Fibroblast Growth Factor Receptor) Signaling
